harpagoside
Rattus norvegicus, Comparative Toxicogenomics Database, MeSH C033249

Effects on cell and tissue processes:
- GDNF protein affects the reaction [harpagoside inhibits the reaction [1-Methyl-4-phenylpyridinium results in decreased axon extension]], in Mesencephalon, Neurons, Cells, Cultured (PMID 22192054)
- harpagoside inhibits the reaction [1-Methyl-4-phenylpyridinium results in decreased axon extension], in Mesencephalon, Neurons, Cells, Cultured (PMID 22192054)
- harpagoside inhibits the reaction [1-Methyl-4-phenylpyridinium results in decreased locomotory behavior] (PMID 22192054)
- GDNF protein affects the reaction [harpagoside inhibits the reaction [1-Methyl-4-phenylpyridinium results in increased neuron death]], in Mesencephalon, Neurons, Cells, Cultured (PMID 22192054)
- harpagoside inhibits the reaction [1-Methyl-4-phenylpyridinium results in increased neuron death], in Mesencephalon, Neurons, Cells, Cultured (PMID 22192054)
